CDKN1C (Homo sapiens): relations recorded in PhosphoSitePlus

CDKN1C has its phosphorylation controlled by AKT1 [PMID 12925736, 21712546, 23421998].